Pheophytins (cpd03435) in ModelSEED biochemistry

formula C55H74N4O5, charge 0, mass 899.0; SMILES C=Cc1c(C)c2cc3nc(c4c5[nH]c(cc6nc(cc1[nH]2)C(C)=C6CC)c(C)c5C(=O)[C@@H]4C(=O)OC)[C@@H](CCC(=O)OC/C=C(\C)CCC[C@H](C)CCC[C@H](C)CCCC(C)C)[C@@H]3C; InChIKey CQIKWXUXPNUNDV-RCBXBCQGSA-N

Synonyms: Pheophytin a; pheophytin a

KEGG C05797; MetaCyc CPD-8155; BiGG chlaemr, phphtna

Formed in:
- H+ + Chlorophyll a <=> Mg + Pheophytins (rxn14340)
- Chlorophyll a <=> Pheophytins (rxn31782, EC 3.1.1.14)
Consumed in:
- H2O + Pheophytins <=> H+ + Phytol + Pheophorbide a (rxn24852, EC 3.1.1.14)
- Pheophytins => Phytol + Pheophorbide a (rxn30960)